Pathway figure: Genetic variation in neurodegenerative diseases and its accessibility in the model organism Caenorhabditis elegans
Paper: Genetic variation in neurodegenerative diseases and its accessibility in the model organism Caenorhabditis elegans. Yiru Anning Wang, et al. Hum Genomics. 2017;11:12. PMC5445269, F3
Candidate Homo sapiens genes, from OCR of the figure and alias matching: PINK1, SGK1, AKT2, AKT1, PDK1, RHEB

Caption: C. elegans cellular pathways and their crosstalk, relating to aging and the stress response. Shown (from left to right) are the insulin/insulin-like growth factor (IIS) signaling pathway, the mitochondrial signaling pathways, and the mechanistic target of rapamycin (TOR) pathway. Arrows indicate positive regulatory events and bars indicate inhibitory interactions. Purple block arrows represent interactions between the different pathways, whereas dashed purple block arrows indicate possible indirect interactions. The oval molecules and their corresponding mammalian homologs involved in IIS [, , , ] are as below: AGE-1/PI3K, phospatidylinositol-3-kinase; PDK-1, 3-phosphoinositide-dependent kinase 1 ortholog; SGK-1, a serine/threonine protein kinase that is orthologous to the mammalian serum- and glucocorticoid-inducible kinases (SGKs); Akt/PKB, the serine/threonine kinase; DAF-16/FOXO, forkhead box O (FOXO) transcription factor. Mitochondrial dysfunctions [90–96] are associated with apoptotic/programmed cell death (PCD), aberrant autophagic regulation, endoplasmic reticulum dysfunction, and intracellular calcium, including c-Jun N-terminal kinase (JNK) subgroup of mitogen-activated protein (MAP) kinases; CED-4, CED-9, and EGL-1 belong to a conserved genetic pathway to regulate apoptosis during C. elegans development []; PINK-1, a predicted serine/threonine kinase which is similar with human PINK1, PTEN-induced kinase-1; SKN-1/Nrf, skin in excess transcription factor 1/NF-E2-related factor; mtROS, mitochondrial reactive oxygen species; ATP, adenosine-5′-triphosphate; HIF-1, hypoxia-inducible transcription factor 1. Major molecules in TOR pathways include TSC1/2, tuberous sclerosis complexes 1 and 2; RHEB, Ras homolog enriched in brain; TOR, target of rapamycin kinase; GSK3, glycogen synthase kinase ortholog. See text in Table for further details
